MNXR177395: RXN-9074.c

Reaction: N-beta-D-glucosyl-(indol-3-yl)acetyl-L-aspartate + a non glucosylated D-glucose acceptor = Glucosylated-Glucose-Acceptors + (indol-3-yl)acetyl-L-aspartate
Not balanced or not checked.
Compounds:
- N-beta-D-glucosyl-(indol-3-yl)acetyl-L-aspartate (MNXM11872; metacycM:CPD-9568), C20H22N2O10, charge -2, SMILES O=C([O-])C[C@H](NC(=O)CC1=CN([C@@H]2O[C@H](CO)[C@@H](O)[C@H](O)[C@H]2O)C2=C1C=CC=C2)C(=O)[O-]
- a non glucosylated D-glucose acceptor (MNXM96067; metacycM:Non-Glucosylated-Glucose-Acceptors), H4O*, charge 0, SMILES [H]O[*]([H])([H])[H]
- Glucosylated-Glucose-Acceptors (MNXM731054; seedM:cpd27171), C6H11O6*, charge 0, SMILES [*]OC1O[C@H](CO)[C@@H](O)[C@H](O)[C@H]1O
- (indol-3-yl)acetyl-L-aspartate (MNXM8730; chebi:133482), C14H12N2O5, charge -2, SMILES O=C([O-])C[C@H](NC(=O)CC1=CNC2=CC=CC=C12)C(=O)[O-]
EC numbers: 2.4.1.-

The same reaction in each source database:
- ModelSEED rxn25352 (RXN-9074.c): Glucosylated-Glucose-Acceptors + IAA-Asp = IAA-Asp-N-Glc + Non-Glucosylated-Glucose-Acceptors
